Pathway: NAD(+) biosynthesis
Organism: Cryptococcus deneoformans (strain JEC21 / ATCC MYA-565) (Cryptococcus neoformans var. neoformans serotype D)

Class: Cofactor biosynthesis

Sub-pathway: quinolinate from L-kynurenine
Step 1 of 3: Kynurenine 3-monooxygenase, gene BNA4 (CNC04120), UniProt P0CO48, EC 1.14.13.9
  L-kynurenine + NADPH + O2 + H(+) = 3-hydroxy-L-kynurenine + NADP(+) + H2O [RHEA:20545]
  Cofactors: FAD
  Location: Mitochondrion outer membrane
  Evidence for the pathway: by sequence model
Step 2 of 3: Kynureninase, gene BNA5 (CNC03980), UniProt P0CO52, EC 3.7.1.3
  L-kynurenine + H2O = anthranilate + L-alanine + H(+) [RHEA:16813]
  3-hydroxy-L-kynurenine + H2O = 3-hydroxyanthranilate + L-alanine + H(+) [RHEA:25143]
  Cofactors: pyridoxal 5'-phosphate
  Location: Cytoplasm
  Evidence for the pathway: by sequence model
Step 3 of 3: 3-hydroxyanthranilate 3,4-dioxygenase, gene BNA1 (CNB05620), UniProt P0CL86, EC 1.13.11.6
  3-hydroxyanthranilate + O2 = (2Z,4Z)-2-amino-3-carboxymuconate 6-semialdehyde [RHEA:17953]
  Cofactors: Fe(2+)
  Location: Cytoplasm
  Evidence for the pathway: by sequence model
